methionine salvage pathway

Organism: Saccharomyces cerevisiae S288C
Source: YeastPathways SGD 22.5

Reactions in order:
1. S-methyl-5'-thioadenosine + phosphate => adenine + S-(methyl-5-thio-α-D-ribose 1-phosphate (EC 2.4.2.28; 5-METHYLTHIOADENOSINE-PHOSPHORYLASE-RXN)
   enzyme: 5'-methylthioadenosine phosphorylase, encoded by MEU1 (YLR017W)
2. S-(methyl-5-thio-α-D-ribose 1-phosphate <=> 5-(methylthio)ribulose 1-phosphate (EC 5.3.1.23; 5.3.1.23-RXN)
   enzyme: MethylthioRibose-1-phosphate Isomerase, encoded by MRI1 (YPR118W)
3. 5-(methylthio)ribulose 1-phosphate => 5-(methylsulfanyl)-2,3-dioxopentyl 1-phosphate + H2O (EC 4.2.1.109; R145-RXN)
   enzyme: Methylthioribulose-1-phosphate DEhydratase, encoded by MDE1 (YJR024C)
4. 5-(methylsulfanyl)-2,3-dioxopentyl 1-phosphate + H2O => H+ + 1,2-dihydroxy-5-(methylsulfanyl)pent-1-en-3-one + phosphate (EC 3.1.3.77; 3.1.3.77-RXN)
   enzyme: acireductone synthase, encoded by UTR4 (YEL038W); evidence: PMID 18625006
5. 1,2-dihydroxy-5-(methylsulfanyl)pent-1-en-3-one + oxygen => H+ + 4-(methylsulfanyl)-2-oxobutanoate + formate (EC 1.13.11.54; R147-RXN)
   enzyme: acireductone dioxygenase, encoded by ADI1 (YMR009W); evidence: PMID 18625006, 15938715
6. 4-(methylsulfanyl)-2-oxobutanoate + a proteinogenic amino acid <=> L-methionine + a 2-oxo carboxylate (EC 2.6.1.88; R15-RXN)
   enzyme: methionine-oxo-acid transaminase, encoded by AAT2 (YLR027C); evidence: computational, PMID 15189570

Genes (10): MEU1, MRI1, MDE1, UTR4, ADI1, AAT2, ARO9, ARO8, BAT1, BAT2

Identifier: PWY3O-64
Synonyms: 5'-methylthioadenosine (MTA) cycle; MTA cycle
Pathway class: L-methionine Biosynthesis
Part of: superpathway of methionine salvage pathway
Linked pathways: S-methyl-5'-thioadenosine -> spermine biosynthesis -> spermidine biosynthesis I; L-methionine -> S-adenosyl-L-methionine biosynthesis
References: PMID 18625006, 9409150, 19946895, 16530730

Summary:
Many organisms possess sulfur salvage pathways that enable recovery of the reduced sulfur atom in metabolites of S-adenosylmethionine (AdoMet) after AdoMet is consumed in a metabolic reaction. The methionine salvage pathway, also known as the 5-methylthioadenosine (MTA) cycle, is one such example. The MTA cycle regenerates methionine from the AdoMet metabolite 5-methylthioadenosine/MTA, which is formed predominantly as a byproduct of polyamine biosynthesis. The methionine salvage pathway is present in all types of organisms, and may have evolved to reuse sulfur after its costly assimilation into the cell. In the MTA cycle, four carbon atoms from the ribose moiety (C-2 through C-5) of MTA give rise to the carbon skeleton of methionine while the methylthiol group is conserved. The preferred amino group donor for the transamination reaction at the final step of pathway varies by organism; in S. cerevisiae, branched-chain and aromatic amino acids are both preferred donors. This step occurs via the branched-chain transaminases Bat1p and Bat2p or the aromatic amino acid transaminases Aro8p and Aro9p. The less-used donors for this reaction in S. cerevisiae are lysine, proline, glutamate, and glutamine. In addition to methionine, the MTA cycle may also serve as a source of purines, as adenine is cleaved off from MTA during the first reaction of the cycle.

References: [PMID 9409150][PMID 19946895][PMID 16530730][PMID 18625006]
